MNXR166429: reaction in the MetaNetX namespace

Reaction: AH2 + an N-acyl-(4R)-4-hydroxysphinganine + O2 = A + a (4R,8E)-4-hydroxysphingenine ceramide + 2 H2O
Not balanced or not checked.
Compounds:
- AH2 (MNXM1105763; chebi:17499), H4*, charge 0, SMILES [H][*]([H])([H])[H]
- an N-acyl-(4R)-4-hydroxysphinganine (MNXM1107874; chebi:31998), C19H38NO4*, charge 0, SMILES [*]C(=O)N[C@@H](CO)[C@H](O)[C@H](O)CCCCCCCCCCCCCC
- O2 (MNXM735438; chebi:15379), O2, charge 0, SMILES O=O
- A (MNXM35; chebi:13193), H4*, charge 0, SMILES [H][*]([H])([H])[H]
- a (4R,8E)-4-hydroxysphingenine ceramide (MNXM7267; chebi:50934), C19H36NO4*, charge 0, SMILES [*]C(=O)N[C@@H](CO)[C@H](O)[C@H](O)CCC/C=C/CCCCCCCCC
- H2O (WATER; mnx:WATER), H2O, charge 0, SMILES [H]O[H]

The same reaction in each source database:
- Rhea 25828: an N-acyl-(4R)-4-hydroxysphinganine + AH2 + O2 = a (4R,8E)-4-hydroxysphingenine ceramide + A + 2 H2O
